Glioblastoma cell lines
Organism: Homo sapiens
Source: UniProt tissue, tissue

Members (4):
1. ADGRB3, CENPU, PHF3, PHLDA2